Tal1 (T cell acute lymphocytic leukemia 1)
Mus musculus, TRRUST v2

Content: regulatory links found by sentence-based text mining and checked by hand

Activated targets (6):
- Runx1 (runt related transcription factor 1): PMID 17823307
- Pdzk1ip1 (PDZK1 interacting protein 1): PMID 23319051
- Erg (ETS transcription factor): PMID 21536859
- Smad6 (SMAD family member 6): PMID 21576367
- Tfdp2 (transcription factor Dp 2): PMID 24607859
- Ccnd1 (cyclin D1): PMID 16368887

Repressed targets (2):
- Myog (myogenin): PMID 22773876
- Tcf3 (transcription factor 3): PMID 16778172

Targets reported both ways (1):
- Epb42 (erythrocyte membrane protein band 4.2): PMID 15930267, 10395794, 16800816

Targets, direction not stated (1):
- Kit (Kit proto-oncogene receptor tyrosine kinase): PMID 12239153
